Complex: Abcg5-Abcg1 complex
Organism: Mus musculus
Source: CORUM 5.0

Subunits:
- Abcg1
- Abcg5